# REL (REL proto-oncogene, NF-kB subunit)

Organism: Homo sapiens
Source: TRRUST v2
Content: regulatory links found by sentence-based text mining and checked by hand

Activated targets (10):
- BCL2A1 (BCL2 related protein A1): PMID 11880364
- BIRC3 (baculoviral IAP repeat containing 3): PMID 11880364
- CCL2 (C-C motif chemokine ligand 2): PMID 10469356, 9388261
- CDKN1A (cyclin dependent kinase inhibitor 1A): PMID 15566959
- CSRP1 (cysteine and glycine rich protein 1): PMID 14522018
- IL1B (interleukin 1 beta): PMID 8413223
- IL2RA (interleukin 2 receptor subunit alpha): PMID 1508203
- SELE (selectin E): PMID 12408953
- SOD2 (superoxide dismutase 2): PMID 11880364
- TNFAIP3 (TNF alpha induced protein 3): PMID 11880364

Repressed targets (2):
- EPHB2 (EPH receptor B2): PMID 19621336
- IL6 (interleukin 6): PMID 1372388

Targets, direction not stated (10):
- CCL5 (C-C motif chemokine ligand 5): PMID 11259372
- CD40LG (CD40 ligand): PMID 11160303
- CRP (C-reactive protein): PMID 18684932
- F3 (coagulation factor III, tissue factor): PMID 11057875
- ICAM1 (intercellular adhesion molecule 1): PMID 10706725, 10837365, 10926553
- IER3 (immediate early response 3): PMID 12360408
- IL10 (interleukin 10): PMID 9310124
- IL12B (interleukin 12B): PMID 10657616
- IL2 (interleukin 2): PMID 8920856
- KLK3 (kallikrein related peptidase 3): PMID 17011549
